Numb: innate immunity interactions
Curated in InnateDB. Organism: Mus musculus.

- Numb interacts with Mir146 (transcriptional regulation; Mir146 rna, Numb dna). fluorescence technology, macrophage, ascites, PMID 24092752
- Numb physically interacts with ITGB7 (physical interaction). pull down, PMID 12606711